Reaction: Quinone (MNXM1776) + succinate (MNXM25) = a quinol (MNXM4100) + fumarate (MNXM737340)
Not balanced or not checked.
Compounds:
- Quinone (MNXM1776; keggC:C15602)
- succinate (MNXM25; chebi:30031), C4H4O4, charge -2, SMILES O=C([O-])CCC(=O)[O-]
- a quinol (MNXM4100; metacycM:Reduced-Quinones), C6H2O2*4, charge 0, SMILES [*]C1=C([*])C(O)=C([*])C([*])=C1O
- fumarate (MNXM737340; chebi:29806), C4H2O4, charge -2, SMILES O=C([O-])/C=C/C(=O)[O-]

The same reaction in each source database:
- KEGG: Quinone + Succinate <=> Hydroquinone + Fumarate

Names: succinate:quinone oxidoreductase; succinate dehydrogenase
EC numbers: 1.3.5.1 (succinate dehydrogenase)
Source identifiers: KEGG R02164
MetaNetX MNXR107340
